Rpl27: innate immunity interactions
Curated in InnateDB. Organism: Mus musculus.

- Eed interacts with Rpl27 (physical association). coimmunoprecipitation, stem cell, embryo, PMID 24457600; affinity chromatography technology, PMID 24457600